Reaction: NADP+ + trans-4-Hydroxy-L-proline <-> H+ + NADPH + 4-Oxoproline (SABIO-RK)
Pathways: Arginine and proline metabolism; Metabolic pathways
KEGG Reaction: R03292